One subsystem of iCHOv1_DG44, a genome-scale metabolic model of Cricetulus griseus: 1 reaction.
The model file names no subsystems; reactions are grouped by the subsystem or pathway that their identifiers have in BiGG, VMH, KEGG or MetaCyc, so a group may be only a fragment of its pathway.

reaction | equation | compartment | EC | gene rule | PMID
(5-Glutamyl)-peptide:amino-acid 5-glutamyltransferase Cyanoamino acid metabolism EC:2.3.2.2 | L-3-Cyanoalanine + L-Glutamate + H+ <-> Gamma-Glutamyl-beta-cyanoalanine + H2O | extracellular space | 2.3.2.2 | - | -

Subsystem: Cyanoamino acid metabolism